Kinetic measurements of one enzymatic reaction
Geobacillus kaustophilus: Acting on amino acids and derivatives (EC 5.1.1), menC (Q5L1G9). Source: Evolution of enzymatic activities in the enolase superfamily: N-succinylamino acid racemase and a new pathway for the irreversible conversion of D- to L-amino acids (PMID 16584181).
  forward direction; recombinant; pH 7.9, 25 °C; kcat/Km(N-Succinyl-L-serine) 1.5e+04 ± 2000 M^-1 s^-1, kcat 45 ± 7 s^-1, Km(N-Succinyl-L-serine) 0.003 ± 0.0013 M

Reaction: N-Succinyl-L-serine <-> N-Succinyl-D-serine (SABIO-RK)
MetaNetX Reaction: MNXR134017